PathWhiz transport with no transporter recorded (Drosophila melanogaster)

an L-1-Phosphatidylserine: Endoplasmic Reticulum Membrane => Mitochondrial Inner Membrane
an L-1-Phosphatidylethanolamine: Endoplasmic Reticulum Membrane <=> Mitochondrial Inner Membrane
PS(16:0/16:0): Endoplasmic Reticulum Membrane => Mitochondrial Inner Membrane
PE(16:0/16:0): Endoplasmic Reticulum Membrane <=> Mitochondrial Inner Membrane
PS(14:0/14:0): Endoplasmic Reticulum Membrane => Mitochondrial Inner Membrane
PE(14:0/14:0): Endoplasmic Reticulum Membrane <=> Mitochondrial Inner Membrane
PS(14:0/14:1(9Z)): Endoplasmic Reticulum Membrane => Mitochondrial Inner Membrane
PE(14:0/14:1(9Z)): Endoplasmic Reticulum Membrane <=> Mitochondrial Inner Membrane
PS(14:0/15:0): Endoplasmic Reticulum Membrane => Mitochondrial Inner Membrane
PE(14:0/15:0): Endoplasmic Reticulum Membrane <=> Mitochondrial Inner Membrane
PS(14:0/16:0): Endoplasmic Reticulum Membrane => Mitochondrial Inner Membrane
PE(14:0/16:0): Endoplasmic Reticulum Membrane <=> Mitochondrial Inner Membrane
PS(14:0/18:0): Endoplasmic Reticulum Membrane => Mitochondrial Inner Membrane
PE(14:0/18:0): Endoplasmic Reticulum Membrane <=> Mitochondrial Inner Membrane
PS(14:0/18:1(9Z)): Endoplasmic Reticulum Membrane => Mitochondrial Inner Membrane
PE(14:0/18:1(9Z)): Endoplasmic Reticulum Membrane <=> Mitochondrial Inner Membrane
PS(14:0/18:1(11Z)): Endoplasmic Reticulum Membrane => Mitochondrial Inner Membrane
PE(14:0/18:1(11Z)): Endoplasmic Reticulum Membrane <=> Mitochondrial Inner Membrane
PS(14:0/18:2(9Z,12Z)): Endoplasmic Reticulum Membrane => Mitochondrial Inner Membrane
PE(14:0/18:2(9Z,12Z)): Endoplasmic Reticulum Membrane <=> Mitochondrial Inner Membrane
PS(14:0/18:3(9Z,12Z,15Z)): Endoplasmic Reticulum Membrane => Mitochondrial Inner Membrane
PE(14:0/18:3(9Z,12Z,15Z)): Endoplasmic Reticulum Membrane <=> Mitochondrial Inner Membrane
PS(14:0/20:1(11Z)): Endoplasmic Reticulum Membrane => Mitochondrial Inner Membrane
PE(14:0/20:1(11Z)): Endoplasmic Reticulum Membrane <=> Mitochondrial Inner Membrane
PS(14:0/20:4(5Z,8Z,11Z,14Z)): Endoplasmic Reticulum Membrane => Mitochondrial Inner Membrane
PE(14:0/20:4(5Z,8Z,11Z,14Z)): Endoplasmic Reticulum Membrane <=> Mitochondrial Inner Membrane
PS(14:0/22:0): Endoplasmic Reticulum Membrane => Mitochondrial Inner Membrane
PE(14:0/22:0): Endoplasmic Reticulum Membrane <=> Mitochondrial Inner Membrane
PS(14:1(9Z)/14:1(9Z)): Endoplasmic Reticulum Membrane => Mitochondrial Inner Membrane
PE(14:1(9Z)/14:1(9Z)): Endoplasmic Reticulum Membrane <=> Mitochondrial Inner Membrane
PS(14:1(9Z)/15:0): Endoplasmic Reticulum Membrane => Mitochondrial Inner Membrane
PE(14:1(9Z)/15:0): Endoplasmic Reticulum Membrane <=> Mitochondrial Inner Membrane
PS(14:1(9Z)/16:0): Endoplasmic Reticulum Membrane => Mitochondrial Inner Membrane
PE(14:1(9Z)/16:0): Endoplasmic Reticulum Membrane <=> Mitochondrial Inner Membrane
PS(14:1(9Z)/18:0): Endoplasmic Reticulum Membrane => Mitochondrial Inner Membrane
PE(14:1(9Z)/18:0): Endoplasmic Reticulum Membrane <=> Mitochondrial Inner Membrane
PS(14:1(9Z)/18:1(9Z)): Endoplasmic Reticulum Membrane => Mitochondrial Inner Membrane
PE(14:1(9Z)/18:1(9Z)): Endoplasmic Reticulum Membrane <=> Mitochondrial Inner Membrane
PS(14:1(9Z)/18:1(11Z)): Endoplasmic Reticulum Membrane => Mitochondrial Inner Membrane
PE(14:1(9Z)/18:1(11Z)): Endoplasmic Reticulum Membrane <=> Mitochondrial Inner Membrane
PS(14:1(9Z)/18:2(9Z,12Z)): Endoplasmic Reticulum Membrane => Mitochondrial Inner Membrane
PE(14:1(9Z)/18:2(9Z,12Z)): Endoplasmic Reticulum Membrane <=> Mitochondrial Inner Membrane
PS(14:1(9Z)/18:3(9Z,12Z,15Z)): Endoplasmic Reticulum Membrane => Mitochondrial Inner Membrane
PE(14:1(9Z)/18:3(9Z,12Z,15Z)): Endoplasmic Reticulum Membrane <=> Mitochondrial Inner Membrane
PS(14:1(9Z)/20:1(11Z)): Endoplasmic Reticulum Membrane => Mitochondrial Inner Membrane
PE(14:1(9Z)/20:1(11Z)): Endoplasmic Reticulum Membrane <=> Mitochondrial Inner Membrane
PS(14:1(9Z)/20:4(5Z,8Z,11Z,14Z)): Endoplasmic Reticulum Membrane => Mitochondrial Inner Membrane
PE(14:1(9Z)/20:4(5Z,8Z,11Z,14Z)): Endoplasmic Reticulum Membrane <=> Mitochondrial Inner Membrane
PS(14:1(9Z)/22:0): Endoplasmic Reticulum Membrane => Mitochondrial Inner Membrane
PE(14:1(9Z)/22:0): Endoplasmic Reticulum Membrane <=> Mitochondrial Inner Membrane
PS(15:0/15:0): Endoplasmic Reticulum Membrane => Mitochondrial Inner Membrane
PE(15:0/15:0): Endoplasmic Reticulum Membrane <=> Mitochondrial Inner Membrane
PS(15:0/16:0): Endoplasmic Reticulum Membrane => Mitochondrial Inner Membrane
PE(15:0/16:0): Endoplasmic Reticulum Membrane <=> Mitochondrial Inner Membrane
PS(15:0/18:0): Endoplasmic Reticulum Membrane => Mitochondrial Inner Membrane
PE(15:0/18:0): Endoplasmic Reticulum Membrane <=> Mitochondrial Inner Membrane
PS(15:0/18:1(9Z)): Endoplasmic Reticulum Membrane => Mitochondrial Inner Membrane
PE(15:0/18:1(9Z)): Endoplasmic Reticulum Membrane <=> Mitochondrial Inner Membrane
PS(15:0/18:1(11Z)): Endoplasmic Reticulum Membrane => Mitochondrial Inner Membrane
PE(15:0/18:1(11Z)): Endoplasmic Reticulum Membrane <=> Mitochondrial Inner Membrane
PS(15:0/18:2(9Z,12Z)): Endoplasmic Reticulum Membrane => Mitochondrial Inner Membrane
PE(15:0/18:2(9Z,12Z)): Endoplasmic Reticulum Membrane <=> Mitochondrial Inner Membrane
PS(15:0/18:3(9Z,12Z,15Z)): Endoplasmic Reticulum Membrane => Mitochondrial Inner Membrane
PE(15:0/18:3(9Z,12Z,15Z)): Endoplasmic Reticulum Membrane <=> Mitochondrial Inner Membrane
PS(15:0/20:1(11Z)): Endoplasmic Reticulum Membrane => Mitochondrial Inner Membrane
PE(15:0/20:1(11Z)): Endoplasmic Reticulum Membrane <=> Mitochondrial Inner Membrane
PS(15:0/20:4(5Z,8Z,11Z,14Z)): Endoplasmic Reticulum Membrane => Mitochondrial Inner Membrane
PE(15:0/20:4(5Z,8Z,11Z,14Z)): Endoplasmic Reticulum Membrane <=> Mitochondrial Inner Membrane
PS(15:0/22:0): Endoplasmic Reticulum Membrane => Mitochondrial Inner Membrane
PE(15:0/22:0): Endoplasmic Reticulum Membrane <=> Mitochondrial Inner Membrane
PS(16:0/18:0): Endoplasmic Reticulum Membrane => Mitochondrial Inner Membrane
PE(16:0/18:0): Endoplasmic Reticulum Membrane <=> Mitochondrial Inner Membrane
PS(16:0/18:1(9Z)): Endoplasmic Reticulum Membrane => Mitochondrial Inner Membrane
PE(16:0/18:1(9Z)): Endoplasmic Reticulum Membrane <=> Mitochondrial Inner Membrane
PS(16:0/18:1(11Z)): Endoplasmic Reticulum Membrane => Mitochondrial Inner Membrane
PE(16:0/18:1(11Z)): Endoplasmic Reticulum Membrane <=> Mitochondrial Inner Membrane
PS(16:0/18:2(9Z,12Z)): Endoplasmic Reticulum Membrane => Mitochondrial Inner Membrane
PE(16:0/18:2(9Z,12Z)): Endoplasmic Reticulum Membrane <=> Mitochondrial Inner Membrane
PS(16:0/18:3(9Z,12Z,15Z)): Endoplasmic Reticulum Membrane => Mitochondrial Inner Membrane
PE(16:0/18:3(9Z,12Z,15Z)): Endoplasmic Reticulum Membrane <=> Mitochondrial Inner Membrane
PS(16:0/20:1(11Z)): Endoplasmic Reticulum Membrane => Mitochondrial Inner Membrane
PE(16:0/20:1(11Z)): Endoplasmic Reticulum Membrane <=> Mitochondrial Inner Membrane
PS(16:0/20:4(5Z,8Z,11Z,14Z)): Endoplasmic Reticulum Membrane => Mitochondrial Inner Membrane
PE(16:0/20:4(5Z,8Z,11Z,14Z)): Endoplasmic Reticulum Membrane <=> Mitochondrial Inner Membrane
PS(16:0/22:0): Endoplasmic Reticulum Membrane => Mitochondrial Inner Membrane
PE(16:0/22:0): Endoplasmic Reticulum Membrane <=> Mitochondrial Inner Membrane
PS(18:0/18:0): Endoplasmic Reticulum Membrane => Mitochondrial Inner Membrane
PE(18:0/18:0): Endoplasmic Reticulum Membrane <=> Mitochondrial Inner Membrane